Dynamic changes in host gene expression associated with H5N8 avian influenza virus infection in mice
Dynamic changes in host gene expression associated with H5N8 avian influenza virus infection in mice. Su-Jin Park, et al. Sci Rep. 2015;5:16512. PMC4649622, F4

Pathway analysis with IPA software allowed identification of pathways that were differentially expressed between H5N1- and H5N8- infected mice. Genes associated with the interferon signalling canonical pathway that showed differential expression are highlighted in colour. Colour intensity indicates the degree of upregulation (red) or downregulation (green) relative to the mock-infected mice. Solid lines represent direct interactions and dashed lines indirect interactions.

Text mining of the figure suggests these Homo sapiens genes: RARA, JAK1, JAK2, TYK2, SOCS1, PIAS1, BAX, PSMB8, IRF9, IRF1, MX1, IFI35
